ubiquitin specific peptidase 28
Class: enzyme
Family: C19: Ubiquitin-specific protease
Genes: human USP28; mouse Usp28; rat Usp28

Ligands:
1. CAS-010 (inhibitor, inhibition; pIC50 8.7; human)
2. CT1113 (inhibitor, inhibition, non-selective; pIC50 7.0; human)
3. USP28 inhibitor 9p (inhibitor, inhibition; pIC50 7.4; human; PMID 37075624)